Candidate Homo sapiens genes, from OCR of the figure and alias matching: MCL1, BCL2L1, BCL2L11, APAF1, DIABLO, BCL2, BAK1

Caption: Following exposure to a pro-apoptotic stimulus, a sudden intracellular rise in free activated Bim molecules (e.g., by increased transcription and/or translation, increased alternative splicing in favor of BimS, and/or release of Bim from sequestered intracellular storages as a result of phosphorylation) initiates the intrinsic mitochondrial apoptotic pathway. Bim induces apoptosis by directly activating Bax and Bak, or indirectly by interacting with the anti-apoptotic proteins Bcl-2, Bcl-xL and Mcl-1, leading to the release and mitochondrial transfer of Bax and Bak. Under normal conditions, Bak is hold in check by Mcl-1, VDAC2 and Bcl-xL. Bax/Bak oligomerization in the mitochondrial outer membrane results in dissipation of the mitochondrial outer membrane potential (Δψm) and release of the apoptogenic proteins cytochrome C (CytoC), Smac/DIABLO and HtrA2 into the cytosol. Cytochrome C activates Apoptotic protease activating factor 1 (Apaf-1) that facilitates the formation of the apoptosome where caspase 9 is activated to initiate the apoptotic cascade concluded with the activation of caspase 3. Smac/DIABLO antagonizes the anti-apoptotic function of Inhibitors of apoptosis protein (IAPs) such as XIAP, cIAP1 and cIAP2, thereby enhancing apoptosis induction by cytochrome C.
Paper: Regulation of Bim in Health and Disease. Ronit Vogt Sionov, et al. Oncotarget. 2015 Sep 15;6(27):23058-23134. PMC4695108, F2
Pathway figure: Regulation of Bim in Health and Disease
